iAF1260: Pentose Phosphate Pathway
Organism: Escherichia coli str. K-12 substr. MG1655
10 reactions and 13 genes.

1. Glucose 6-phosphate dehydrogenase, EC 1.1.1.363, 1.1.1.49
   D-Glucose 6-phosphate + NADP+ <=> 6-phospho-D-glucono-1,5-lactone + H+ + NADPH  (cytosol)
   Genes: zwf
   Rhea 15842, 15843; KEGG R00835; MetaNetX MNXR99907

2. 6-phosphogluconolactonase, EC 3.1.1.31
   6-phospho-D-glucono-1,5-lactone + H2O => 6-Phospho-D-gluconate + H+  (cytosol)
   Genes: pgl
   Rhea 12559, 12556; KEGG R02035; MetaNetX MNXR102539

3. 6-phosphogluconate dehydratase, EC 4.2.1.12
   6-Phospho-D-gluconate => 2-Dehydro-3-deoxy-D-gluconate 6-phosphate + H2O  (cytosol)
   Genes: edd
   Rhea 17280, 17278; KEGG R02036; MetaNetX MNXR97898

4. 2-dehydro-3-deoxy-phosphogluconate aldolase, EC 4.1.2.14, 4.1.2.55
   2-Dehydro-3-deoxy-D-gluconate 6-phosphate => Glyceraldehyde 3-phosphate + Pyruvate  (cytosol)
   Genes: eda
   Rhea 17092, 17091; KEGG R05605; MetaNetX MNXR97897

5. Transketolase, EC 2.2.1.1
   Alpha-D-Ribose 5-phosphate + D-Xylulose 5-phosphate <=> Glyceraldehyde 3-phosphate + Sedoheptulose 7-phosphate  (cytosol)
   Genes: tktA or tktB
   MetaNetX MNXR104868

6. Transketolase, EC 2.2.1.1
   D-Erythrose 4-phosphate + D-Xylulose 5-phosphate <=> D-Fructose 6-phosphate + Glyceraldehyde 3-phosphate  (cytosol)
   Genes: tktA or tktB
   Rhea 27627, 27628; KEGG R01830; MetaNetX MNXR104869

7. Transaldolase, EC 2.2.1.2
   Glyceraldehyde 3-phosphate + Sedoheptulose 7-phosphate <=> D-Erythrose 4-phosphate + D-Fructose 6-phosphate  (cytosol)
   Genes: talA or talB
   Rhea 17056, 17055; KEGG R01827; MetaNetX MNXR104715

8. Phosphogluconate dehydrogenase, EC 1.1.1.44, 1.1.1.351
   6-Phospho-D-gluconate + NADP+ => CO2 + NADPH + D-Ribulose 5-phosphate  (cytosol)
   Genes: gnd
   Rhea 10116, 10117; KEGG R01528; MetaNetX MNXR100389

9. Ribulose 5-phosphate 3-epimerase, EC 5.1.3.1
   D-Ribulose 5-phosphate <=> D-Xylulose 5-phosphate  (cytosol)
   Genes: rpe or sgcE
   Rhea 13677, 13680; KEGG R01529; MetaNetX MNXR104083

10. Ribose-5-phosphate isomerase, EC 5.3.1.6
   Alpha-D-Ribose 5-phosphate <=> D-Ribulose 5-phosphate  (cytosol)
   Genes: rpiA or rpiB
   MetaNetX MNXR104084